Organism: Homo sapiens
Source: UniProt tissue, tissue

Members (4):
PRKAR1A, PRKAR1B, PRKAR2A, PRKAR2B

Category: II-beta